Pathway figure: Caspase-12 Silencing Attenuates Inhibitory Effects of Cigarette Smoke Extract on NOD1 Signaling and hBDs Expression in Human Oral Mucosal Epithelial Cells
Paper: Caspase-12 Silencing Attenuates Inhibitory Effects of Cigarette Smoke Extract on NOD1 Signaling and hBDs Expression in Human Oral Mucosal Epithelial Cells. Xiang Wang, et al. PLoS One. 2014;9(12):e115053. PMC4263745, F11
Automatic matches of the figure's words to Homo sapiens gene names (unchecked): SLC2A1, CS, NFKB1, NOD1

Caption: Mechanistically, CSE activated intracellular Caspase-12, which negatively regulated NOD1 signaling by suppressing NOD1 and NF-κB and inducing RIP2. As a part of downstream effectors of the signaling pathway, hBDs production was subsequently inhibited and the defense response to pathogens was dampened. CS: cigarette smoke; CSE: cigarette smoke extract.
